# HSF2
Organism: Homo sapiens

Complexes listed under this subunit:
HSF2 x4 [PDB; PDB:5d8l, PDB:7dcu, PDB:5hdk]